Brain development enabled by chd1l Drer
GO-CAM causal activity model. Organism: Danio rerio.

Activities:
1. activity of chd1l [mutant phenotype: PMID 39079955]
   is causally upstream of or within brain development [mutant phenotype: PMID 39079955]

Gene products: chd1l